YLR118C, palmitoyl-(protein) hydrolase (Saccharomyces cerevisiae S288c)
============================================================

Lipid-related gene in the LIPID MAPS Proteome Database (LMP007012). Gene ID 850809. UniProt Q12354.

Synonyms: APT1
Alternate names: palmitoyl-(protein) hydrolase
EC Number: 3.1.2.-
Catalytic Activity: Palmitoyl-protein + H(2)O = palmitate + protein. {ECO:0000269 PubMed:12080046}.
Function: Hydrolyzes fatty acids from S-acylated cysteine residues in proteins with a strong preference for palmitoylated G-alpha proteins over other acyl substrates. Mediates the deacylation of G-alpha proteins such as GPA1 in vivo, but has weak or no activity toward palmitoylated Ras proteins. Has weak lysophospholipase activity in vitro; however such activity may not exist in vivo. {ECO:0000269 PubMed:12080046}.
Similarity: Belongs to the AB hydrolase superfamily. AB hydrolase 2 family. {ECO:0000305}.
Subcellular Location: Cytoplasm {ECO:0000269 PubMed:14562095}. Nucleus {ECO:0000269 PubMed:14562095}.
Reactome pathways: eNOS activation; eNOS activation and regulation; Metabolism; Metabolism of nitric oxide
GO function: carboxylic ester hydrolase activity (IEA); palmitoyl-(protein) hydrolase activity (IDA)
GO process: fatty acid metabolic process (IEA); macromolecule depalmitoylation (IDA); protein deacylation (IDA)
GO component: cytoplasm (IEA); nucleus (IEA)
Domains: Alpha/Beta hydrolase fold; Phospholipase/carboxylesterase/thioesterase